Urate degradation in Drosophila pseudoobscura pseudoobscura (Fruit fly)

Class: Purine metabolism

Sub-pathway: (S)-allantoin from urate
Step 1 of 3: Uricase, gene Uro, UniProt P22673, EC 1.7.3.3
  urate + O2 + H2O = 5-hydroxyisourate + H2O2 [RHEA:21368]
  Location: Peroxisome
  Function: Catalyzes the oxidation of uric acid to 5-hydroxyisourate, which is further processed to form (S)-allantoin (By similarity). Functions in a uricolytic pathway that degrades uric acid to urea, facilitating disposal of excess nitrogen during digestion (By similarity).
  Evidence for the pathway: by similarity
